Regulon: BfrR regulon
Species: Chloroflexus sp. Y-400-fl
Database: RegPrecise 3
Biological process: Fructooligosaccharides utilization
Regulator family: LacI
Regulator locus tag: Chy400_2954
Regulog: BfrR - Chloroflexia
Regulator type: Transcription factor
Regulation mode: repressor
Size: 5 genes in 1 operons
Method: comparative genomics reconstruction; positions are relative to the first gene's start codon

Regulated operons:
- bfrR-bfrE-bfrF-bfrG-bfrA. Site: GTCAATGAACGACCAATCTC at -46 (score 6.2). Genes: bfrR (Chy400_2954): Predicted transcriptional regulator for fructooligosaccharides utilization, LacI family; bfrE (Chy400_2953): Fructooligosaccharides ABC transporter, substrate-binding protein; bfrF (Chy400_2952): Fructooligosaccharides ABC transporter, permease protein 1; bfrG (Chy400_2951): Fructooligosaccharides ABC transporter, permease protein 2; bfrA (Chy400_2950): Beta-fructosidases (EC 3.2.1.26).
